Organism: Bos taurus
Type: enzyme
General function: Energy production and conversion

Associated metabolites:
Copper

Protein: Cytochrome c oxidase subunit 2 (UniProt A1XEE9, BMDBP00663)